Pathway figure: Role of the unfolded protein response (UPR) in cancer
Paper: Endoplasmic reticulum proteostasis: a key checkpoint in cancer. Scott A. Oakes. Am J Physiol Cell Physiol. 2017 Feb 1;312(2):C93-C102. PMC5336598, F1
Candidate Homo sapiens genes, from OCR of the figure and alias matching: ATF6, EIF2A, ATF4

Caption: Role of the unfolded protein response (UPR) in cancer. Tumors frequently encounter extrinsic stresses that compromise protein folding in the endoplasmic reticulum (ER), including hypoxia, glucose deprivation, lactic acidosis, oxidative stress, and inadequate amino acid supplies. Moreover, intrinsic stresses, such as oncogene activation, changes in chromosomal number, and increased glycolysis, can all lead to an upregulation in protein translation and additional demands on the secretory pathway. Furthermore, genomic instability and somatic mutations in client proteins of the secretory pathway can cripple their folding and lead to ER stress. In response to an accumulation of ER misfolded proteins, the UPR is initiated by three transmembrane ER proteins: inositol-requiring enzyme 1α (IRE1α; also known as ERN1), PRK-like ER kinase (PERK; also known as EIF2AK3), and activating transcription factor (ATF) 6α. At low levels of ER stress, the bifunctional IRE1α kinase/RNase dimerizes/tetramerizes to cleave a nonconventional intron from XBP1 mRNA, which upon religation encodes the XBP1s transcription that upregulates ER protein-folding and quality control components to promote adaptation. However, if hyperactivated by sustained ER stress, IRE1α oligomerizes, and its relaxed RNase activity endonucleolytically degrades many mRNAs, a process called regulated IRE1α-dependent decay (RIDD), at the ER membrane to cause cell death. PERK signaling downregulates Cap-dependent protein translation through phosphorylation of eIF2α, while upregulating the expression of the ATF4. In the presence of misfolded proteins, ATF6α translocates to the Golgi and is cleaved by the site 1 and site 2 proteases to release the p50 ATF6(N) transcription factor into the cytoplasm before migrating to the nucleus. Together with XBP1s, ATF6(N) increases transcription of targets that expand ER size and increase its protein-folding capacity, as well as that of the ER-associated degradation (ERAD) pathway. The combined outputs of the UPR can influence tumor growth at many levels, including cell survival, angiogenesis, inflammation, antigen presentation, invasion, and metastasis. [Adapted by permission from Macmillan Publishers Ltd: Nature Immunology (Ref. , Fig. 1), copyright 2014.]
